MNXR162369: Metabolism (Formation/Degradation) of ProValGln

Reaction: L-proline (MNXM114) + L-valine (MNXM199) + L-glutamine (MNXM37) = Prolyl-Valyl-Glutamine (MNXM744864) + 2 H2O (WATER)
Mass and charge balanced.
Compounds:
- L-proline (MNXM114; chebi:60039), C5H9NO2, charge 0, SMILES O=C([O-])[C@@H]1CCC[NH2+]1
- L-valine (MNXM199; chebi:57762), C5H11NO2, charge 0, SMILES CC(C)[C@H]([NH3+])C(=O)[O-]
- L-glutamine (MNXM37; chebi:58359), C5H10N2O3, charge 0, SMILES NC(=O)CC[C@H]([NH3+])C(=O)[O-]
- Prolyl-Valyl-Glutamine (MNXM744864; biggM:provalgln), C15H26N4O5, charge 0, SMILES CC(C)[C@H](NC(=O)C1CCCN1)C(=O)N[C@H](CCC(N)=O)C(=O)O
- H2O (WATER; mnx:WATER), H2O, charge 0, SMILES [H]O[H]

The same reaction in each source database:
- BiGG PROVALGLNr (Metabolism (Formation/Degradation) of ProValGln): L-Glutamine + L-Proline + L-Valine = 2 H2O H2O + Prolyl-Valyl-Glutamine
- VMH PROVALGLNr: 2 Water + Prolyl-Valyl-Glutamine => L-glutamine + L-proline + L-valine
